A drug

## Properties
- Formula: C22H18I6N2O9
- Exact mass: 1215.5281
- Mol weight: 1215.81

## Efficacy
- Diagnostic aid (radiopaque medium)

## Interactions
- DDI search

The drug described above: Iotroxic acid (JP18/USAN/INN)
KEGG drug D01388

## Classification
- Anatomical Therapeutic Chemical (ATC) classification > V VARIOUS > V08 CONTRAST MEDIA > V08A X-RAY CONTRAST MEDIA, IODINATED > V08AC Watersoluble, hepatotropic X-ray contrast media > V08AC02 Iotroxic acid
- Drugs listed in the Japanese Pharmacopoeia > Chemicals

## Comment
- ATC code: V08AC02
- Chemical structure group: DG01181
- Product (DG01181): D03902<JP>

## Cross-references
- CAS: 51022-74-3
- PubChem: 7848451
- ChEBI: 31716
- LigandBox: D01388
- NIKKAJI: J21.233D
